A biosynthetic gene cluster
Organism: Streptomyces mycarofaciens (NCBI taxon 1949)
Biosynthetic class: PKS
Locus: BD420675.1
Annotation: completeness unknown, quality questionable.

Genes, in cluster order
ctg1_orf1 (225 aa, + strand)
ctg1_orf2 (44 aa, + strand)
ctg1_orf3 (321 aa, + strand)
ctg1_orf4 (413 aa, + strand)
ctg1_orf5 (336 aa, + strand)
ctg1_orf6 (102 aa, + strand)
ctg1_orf7 (402 aa, + strand)
ctg1_orf8 (288 aa, + strand). predicted role: biosynthetic, additional
ctg1_orf9 (107 aa, + strand). predicted role: biosynthetic, additional; domain order PP-binding
ctg1_orf10 (380 aa, + strand). predicted role: biosynthetic, additional; domains Acyl-CoA_dh_N, Acyl-CoA_dh_M, Acyl-CoA_dh_1
ctg1_orf11 (382 aa, + strand). predicted role: biosynthetic, additional; domain order FkbH
ctg1_orf12 (410 aa, + strand)
ctg1_orf13 (213 aa, + strand)
ctg1_orf14 (101 aa, + strand)
ctg1_orf15 (658 aa, + strand)
ctg1_orf16 (163 aa, + strand)
ctg1_orf17 (388 aa, + strand). predicted role: biosynthetic, additional
ctg1_orf18 (479 aa, + strand)
ctg1_orf19 (265 aa, + strand)
ctg1_orf20 (312 aa, + strand)
ctg1_orf21 (303 aa, + strand)
ctg1_orf22 (6 aa, + strand)
ctg1_orf23 (92 aa, + strand)
ctg1_orf24 (67 aa, + strand)
ctg1_orf25 (47 aa, + strand)
ctg1_orf26 (348 aa, + strand). predicted role: biosynthetic, additional
ctg1_orf27 (4453 aa, + strand). predicted role: biosynthetic; domain order PKS_KS(Hybrid-KS) - PKS_AT - ACP - PKS_KS(Modular-KS) - PKS_AT - PKS_DHt - PKS_KR - ACP - PKS_KS(Modular-KS) - PKS_AT - PKS_DH - PKS_KR - ACP - PKS_Docking_Cterm
ctg1_orf28 (1944 aa, + strand). predicted role: biosynthetic; domain order PKS_Docking_Nterm - PKS_KS(Modular-KS) - PKS_AT - PKS_DH - PKS_KR - ACP - PKS_Docking_Cterm
ctg1_orf29 (3690 aa, + strand). predicted role: biosynthetic; domain order PKS_Docking_Nterm - PKS_KS(Modular-KS) - PKS_AT - PKS_KR - ACP - PKS_KS(Modular-KS) - PKS_AT - PKS_DH - PKS_ER - PKS_KR - PKS_PP - PKS_Docking_Cterm
ctg1_orf30 (1568 aa, + strand). predicted role: biosynthetic; domain order PKS_Docking_Nterm - PKS_KS(Modular-KS) - PKS_AT - PKS_KR - PKS_PP
ctg1_orf31 (1892 aa, + strand). predicted role: biosynthetic; domain order PKS_KS(Modular-KS) - PKS_AT - PKS_DHt - PKS_KR - PKS_PP - Thioesterase
ctg1_orf32 (237 aa, + strand). predicted role: biosynthetic, additional
ctg1_orf33 (415 aa, + strand). predicted role: biosynthetic, additional
ctg1_orf34 (421 aa, + strand). predicted role: biosynthetic, additional; domains MGT
ctg1_orf35 (449 aa, + strand). predicted role: biosynthetic, additional; domain order PKS_ER
ctg1_orf36 (222 aa, + strand)
ctg1_orf37 (345 aa, + strand)
ctg1_orf38 (424 aa, + strand). predicted role: biosynthetic, additional; domains p450
ctg1_orf39 (548 aa, + strand)
ctg1_orf40 (227 aa, + strand)
ctg1_orf41 (55 aa, + strand)
ctg1_orf42 (200 aa, + strand). predicted role: regulatory
ctg1_orf43 (33 aa, + strand)

References: patent US7070980B2

This cluster makes midecamycin (MIBiG BGC0000096).

Compounds
midecamycin: C41H67NO15, 813.4511 Da; SMILES CCC(=O)O[C@@H]1[C@H](O[C@H](C[C@@]1(C)O)O[C@@H]2[C@H](O[C@H]([C@@H]([C@H]2N(C)C)O)OC3C(CC(C(/C=C\C=C\CC(OC(=O)CC(C3OC)OC(=O)CC)C)O)C)CC=O)C)C; bioactivity: antibacterial; database ids pubchem:6436158